Operon: sthA
Species: Escherichia coli K-12 MG1655
Database: RegulonDB 14.5
Location: 4159390-4160790, reverse strand
Promoter sequences: the transcription start is the capital letter

Genes in order:
1. sthA (b3962): soluble pyridine nucleotide transhydrogenase

Transcription units:
- sthA, from promoter sthAp, start -12 from sthA, sequence atcaattggcttacccgcgataaaatgttaccattctgttgcttttatgtataagaacagGtaagccctaccatgccacat. Unrated evidence, PMID 9922271.
